Left side:
- 2 x naphthalene-1,2,4,8-tetrol: CHEBI:133723; formula C10H8O4, charge 0; SMILES Oc1cc(O)c2cccc(O)c2c1O
- O2 [dioxygen]: CHEBI:15379; formula O2, charge 0; SMILES O=O
Right side:
- 2 x 3,5-dihydroxy-1,4-naphthoquinone [8-hydroxy-1,4-dioxo-1,4-dihydronaphthalen-2-olate]: CHEBI:58026; formula C10H5O4, charge -1; SMILES O=C1C=C([O-])C(=O)c2c(O)cccc21
- 2 x H2O [water]: CHEBI:15377; formula H2O, charge 0; SMILES O
- 2 x H(+) [hydron]: CHEBI:15378; formula H, charge 1; SMILES [H+]
Reaction SMILES (left to right): OC1=CC(O)=C(O)C2=C1C=CC=C2O.OC1=CC(O)=C(O)C2=C1C=CC=C2O.O=O>>O=C1C=C([O-])C(=O)C2=C1C=CC=C2O.O=C1C=C([O-])C(=O)C2=C1C=CC=C2O.[H]O[H].[H]O[H].[H+].[H+]
Status: approved, chemically balanced.

Literature: PMID:4041238

These participants make up RHEA:50752: 2 naphthalene-1,2,4,8-tetrol + O2 = 2 3,5-dihydroxy-1,4-naphthoquinone + 2 H2O + 2 H(+)
Cross-references: MetaCyc RXN-18103; KEGG R11496
Comment: RHEA:50752 part of RHEA:18745
